Reaction: 5,6-dihydrouridine(47) in tRNA (MNXM1090665) + NADP(+) (MNXM5) = uridine(47) in tRNA (MNXM1090666) + NADPH (MNXM738702)
Not balanced or not checked.
Compounds:
- 5,6-dihydrouridine(47) in tRNA (MNXM1090665; rheaG:13539)
- NADP(+) (MNXM5; chebi:58349), C21H25N7O17P3, charge -3, SMILES NC(=O)C1=CC=C[N+]([C@@H]2O[C@H](COP(=O)([O-])OP(=O)([O-])OC[C@H]3O[C@@H](N4C=NC5=C4N=CN=C5N)[C@H](OP(=O)([O-])[O-])[C@@H]3O)[C@@H](O)[C@H]2O)=C1
- uridine(47) in tRNA (MNXM1090666; rheaG:13540)
- NADPH (MNXM738702; chebi:57783), C21H26N7O17P3, charge -4, SMILES NC(=O)C1=CN([C@@H]2O[C@H](COP(=O)([O-])OP(=O)([O-])OC[C@H]3O[C@@H](N4C=NC5=C4N=CN=C5N)[C@H](OP(=O)([O-])[O-])[C@@H]3O)[C@@H](O)[C@H]2O)C=CC1

The same reaction in each source database:
- Rhea: 5,6-dihydrouridine(47) in tRNA + NADP(+) = uridine(47) in tRNA + NADPH + H(+)

Names: tRNA-dihydrouridine(47) synthase [NAD(P)(+)]
EC numbers: 1.3.1.89 (tRNA-dihydrouridine(47) synthase [NAD(P)(+)])
Source identifiers: Rhea 53360
MetaNetX MNXR170043
